Reaction: UTP + L-glutamine hydroxamate + ATP + H2O = N4-Hydroxyl-CTP + ADP + L-glutamate + phosphate
Not balanced or not checked.
Compounds:
- UTP (MNXM1101474; chebi:46398), C9H11N2O15P3, charge -4, SMILES O=C1C=CN([C@@H]2O[C@H](COP(=O)([O-])OP(=O)([O-])OP(=O)([O-])[O-])[C@@H](O)[C@H]2O)C(=O)N1
- L-glutamine hydroxamate (MNXM147132; chebi:85433), C5H10N2O4, charge 0, SMILES [NH3+][C@@H](CCC(=O)NO)C(=O)[O-]
- ATP (MNXM3; chebi:30616), C10H12N5O13P3, charge -4, SMILES NC1=NC=NC2=C1N=CN2[C@@H]1O[C@H](COP(=O)([O-])OP(=O)([O-])OP(=O)([O-])[O-])[C@@H](O)[C@H]1O
- H2O (WATER; mnx:WATER), H2O, charge 0, SMILES [H]O[H]
- N4-Hydroxyl-CTP (MNXM164993; sabiorkM:20081)
- ADP (MNXM40333; chebi:456216), C10H12N5O10P2, charge -3, SMILES NC1=NC=NC2=C1N=CN2[C@@H]1O[C@H](COP(=O)([O-])OP(=O)([O-])[O-])[C@@H](O)[C@H]1O
- L-glutamate (MNXM741173; chebi:29985), C5H8NO4, charge -1, SMILES [NH3+][C@@H](CCC(=O)[O-])C(=O)[O-]
- phosphate (MNXM9; chebi:43474), HO4P, charge -2, SMILES [H]OP(=O)([O-])[O-]

The same reaction in each source database:
- SABIO-RK: ATP + H2O + UTP + L-gamma-Glutamyl hydroxamate = ADP + Phosphate + L-Glutamate + N4-Hydroxyl-CTP

Names: CTP synthase (glutamine hydrolyzing)
EC numbers: 6.3.4.2 (CTP synthase (glutamine hydrolyzing))
Source identifiers: SABIO-RK 6953
MetaNetX MNXR133076
